Regulated entity: PLD2
Type: protein
Organism: Homo sapiens
Identifier: O14939
Protein name: Phospholipase D2

Curated causal relations that act on it:
P2RX7 (P2X purinoceptor 7) up-regulates PLD2 (indirect).
  Evidence (PMID 8573088; Homo sapiens): This study shows that extracellular ATP, acting through the P2Z purinoceptor, stimulated PLD activity in human lymphocytes.

CDK5 (Cyclin-dependent kinase 5) up-regulates the activity of PLD2 by phosphorylation at Ser134 (ARFAVAYsPARDAGN).
  Evidence (PMID 18625302; Homo sapiens): In this study, we suggest that the phosphorylation and activation of PLD2 by cyclin-dependent kinase 5 (Cdk5) is critical for EGF-dependent insulin secretion. We determined that Cdk5 phosphorylates PLD2 at Ser 134 of PLD2 and that this phosphorylation was suggested to be important for EGF-dependent insulin secretion.

EGFR (Epidermal growth factor receptor) up-regulates the activity of PLD2 by phosphorylation at Tyr179 (RLLTMSFyRNYHAMT).
  Evidence (PMID 9837959; Homo sapiens): Using transiently transfected human embryonic kidney fibroblasts (HEK293), we demonstrate here that PLD1 activity, and to a lesser extent PLD2 activity, is stimulated in response to epidermal growth factor (EGF). PLD2, but not PLD1, associates with the EGF receptor in a ligand-independent manner and becomes tyrosine-phosphorylated upon EGF receptor activation. Tyrosine 11 (Tyr-11) of PLD2 was identified as the specific phosphorylation site. Mutation of this residue to phenylalanine enhanced basal activity almost 2-fold

JAK3 (Tyrosine-protein kinase JAK3) up-regulates PLD2 by phosphorylation at Tyr415 (ALGINSGySKRALML).
  Evidence (PMID 20176813; Homo sapiens): We identified three kinases capable of phosphorylating pld2 in vitro-epidermal growth factor receptor (egfr), jak3, and src (with jak3 reported for the first time in this study)-that phosphorylate an inhibitory, an activator, and an ambivalent (one that can yield either effect) site, respectively. Mass spectrometry analyses indicated the target of each of these kinases as y(296) for egfr, y(415) for jak3, and y(511) for src.

PRKCA (Protein kinase C alpha type) up-regulates PLD2 by phosphorylation at Ser243 (RWLVVKDsFLLYMCL), Thr252 (LLYMCLEtGAISFVQ).
  Evidence (PMID 15979581; Homo sapiens): The phosphorylation sites in phospholipase d2 (pld2) induced by activation of protein kinase calpha (pkcalpha) in cos 7 cells were analyzed by mass spectrometry. Ser134, 146, and 243, and thr72, 99/100, and 252 were identified. These sites were mutated to ala and the double mutation of ser243 and thr252 eliminated the phosphorylation. / the s243/t252a mutant showed a partial decrease in pld2 activity

PRKCD (Protein kinase C delta type) up-regulates PLD2 by phosphorylation at Thr566 (FIQRWNFtKTTKAKY).
  Evidence (PMID 20733000; Homo sapiens; Translocation from Cytoplasm to the Edge of Lamellipodia): Finally, we show that thr566 of pld2 is directly phosphorylated by pkc and that pld2 mutation in this region prevents pld2 activation, pld2 translocation to the edge of lamellipodia, rac translocation, and cell spreading after integrin activation

PTK2 (Focal adhesion kinase 1) up-regulates the activity of PLD2 by phosphorylation.
  Evidence (PMID 32843133; Homo sapiens): The kinase domain of FAK interacts with PLD2-PH and induces tyrosine phosphorylation and activation of PLD2.

GNAI1 (Guanine nucleotide-binding protein G(i) subunit alpha-1) down-regulates PLD2 by binding.
  Evidence (PMID 9148895; Homo sapiens): The results of this study suggest that membrane phospholipase d activity can be negatively regulated via gi

CDK5 (Cyclin-dependent kinase 5) down-regulates the activity of PLD2 by phosphorylation at Ser134 (ARFAVAYsPARDAGN).
  Evidence (PMID 18625302; Homo sapiens, HEK-293 cell): In this study, we suggest that the phosphorylation and activation of PLD2 by cyclin-dependent kinase 5 (Cdk5) is critical for EGF-dependent insulin secretion. We determined that the phosphorylation site of PLD2 was located at Ser(134).